Laminin interactions

Organism: Homo sapiens
Source: Reactome R-HSA-3000157; GO: extracellular matrix organization (GO:0030198)

Parent pathway: Extracellular matrix organization

Laminins are a large family of conserved, multidomain trimeric basement membrane proteins. There are many theoretical trimer combinations but only 18 have been described (Domogatskaya et al. 2012, Miner 2008, Macdonald et al. 2010) and the existence of isoforms laminin-212 and/or laminin-222 (Durbeej et al. 2010) awaits further confirmation. The chains assemble through coiled-coil domains at their C-terminal end. Alpha chains additionally have a large C-terminal globular domain containing five LG subdomains (LG1-5). The N termini are often referred to as the short arms. These have varying numbers of laminin-type epidermal growth factor-like (LE) repeats. Trimer assembly is controlled by highly specific coiled-coil interactions (Domogatskaya et al. 2012). Some laminin isoforms are modified extracellularly by proteolytic processing at the N- or C-terminal ends prior to their binding to cellular receptors or other matrix molecules (Tzu & Marinkovitch 2008).
The cell adhesion properties of laminins are mediated primarily through the alpha chain G domain to integrins, dystroglycan, Lutheran glycoprotein, or sulfated glycolipids. The N-terminal globular domains of the alpha-1 (Colognato-Pyke et al. 1995) and alpha-2 chains (Colognato et al. 1997) and globular domains VI (Nielsen & Yamada 2001) and IVa (Sasaki & Timpl 2001) of the alpha-5 chain can bind to several integrin isoforms (alpha1beta1, alpha2beta1, alpha3beta1, and alphaVbeta3), which enables cell binding at both ends of laminins with these alpha chains.
PMID: 23586018, 23057746, 2653817, 20156561, 19693542, 17855154, 18219670

Steps, following the curated links (steps without a link are placed after those that make their inputs):

(1) Laminins bind Nidogens 1, 2
Nidogen-1 and nidogen-2, also known as the entactins, are basement membrane glycoproteins with three globular domains (G1, G2, G3) separated by rod-like regions. They form stable complexes with laminins and collagen IV (Fox et al. 1991, Talts et al. 1999, Salmivirta et al. 2002), thereby acting as a major linking agent between these two networks in basement membrane ECM (Nischt et al. 2007). Interactions mediated by HSPG2 (perlecan) (Behrens et al. 2012) or HSPG2 and agrin (Hohenester & Yurchenko 2013) have been proposed as an alternative basis for the association of the laminin and collagen type IV networks in basement membrane. Nidogen-1 binds to the laminin-1 gamma subunit (Mayer et al. 1998). The gamma-2 chain of laminin-332 contains a homologous binding module. Nidogen-1 was reportedly unable to bind this laminin (Mayer et al. 1995), though an N-terminal fragment was able to bind (Sasaki et al. 2001). Laminin gamma-3 has been shown to bind to nidogen-1 and -2 with a lower affinity than that of gamma-1 (Gersdorff et al. 2005). The ab initio reconstruction of complexes between nidogen-1 and the laminin gamma-1 short arm confirms that this interaction is mediated solely by the C-terminal domains (Patel et al. 2013).
Reaction: Laminins with gamma-1, gamma-3 + NID1, NID2 -> Laminins with gamma-1, gamma-3:Nidogens 1,2
Location: extracellular region
Where:
  Laminins with gamma-1, gamma-3 = any of Laminin-1, Laminin-3, Merosin, Laminin-12, Laminin-4, Laminin-6, Laminin-7, Laminin-8, Laminin-9, Laminin-14, Laminin-511, Laminin-11
  Laminin-1 = complex of LAMC1, LAMB1, LAMA1
  Laminin-3 = complex of LAMC1, LAMB2, LAMA1
  Merosin = complex of LAMC1, LAMB1, LAMA2
  Laminin-12 = complex of LAMC3, LAMB1, LAMA2
  Laminin-4 = complex of LAMC1, LAMB2, LAMA2
  Laminin-6 = complex of LAMC1, LAMA3, LAMB1
  Laminin-7 = complex of LAMC1, LAMA3, LAMB2
  Laminin-8 = complex of LAMC1, LAMB1, LAMA4
  Laminin-9 = complex of LAMC1, LAMB2, LAMA4
  Laminin-14 = complex of LAMC3, LAMB2, LAMA4
  Laminin-511 = complex of LAMC1, LAMA5, LAMB1
  Laminin-11 = complex of LAMC1, LAMA5, LAMB2
  NID1, NID2 = any of NID1, NID2
  Laminins with gamma-1, gamma-3:Nidogens 1,2 = complex of Laminins with gamma-1, gamma-3, NID1, NID2
PMID: 10022829, 11733994, 23948589, 9917838, 7781764, 15824114, 22493504, 23076216, 1717261, 12243745, 17008882
Next: step 2

(2) Laminins:Nidogens binds HSPG2
The IG3 repeat in domain IV of perlecan is the principal site of interaction with nidogens, binding to the G2 domain (Mayer et al. 1998, Hopf et al. 2001). Domain V of perlecan also binds to nidogen (Brown et al. 1997). Nidogen-1 in turn binds to the laminin gamma1-subunit (Mayer et al. 1998), providing a bridge between the two proteins (Hopf et al. 1999, 2001, Kvansakul et al. 2001).
Reaction: HSPG2(22-4391) + Laminins with gamma-1, gamma-3:Nidogens 1,2 -> Laminins with gamma-1, gamma-3:Nidogens:HSPG2
Location: extracellular region
Where:
  Laminins with gamma-1, gamma-3:Nidogens:HSPG2 = complex of HSPG2(22-4391), Laminins with gamma-1, gamma-3:Nidogens 1,2
PMID: 11574465, 9917838, 11493006, 10092882, 9431988, 1521532

(3) Laminins:Nidogens binds collagen type IV networks
Laminin-bound nidogens can bind to type IV collagen (Aumailey et al. 1989, 1993, Fox et al. 1991, Reinhardt et al. 1993, Ries et al. 2001, Bechtel et al. 2012).
Basement membrane formation involves self-assembly of laminin and of collagen IV into two independent networks (Yurchenco & Schittny 1990, Timpl & Brown 1996) that are connected by nidogen (Fox et al. 1991, Aumailley & Smyth 1998, Aumailey et al. 2000) and the heparan sulfate chains of both perlecan and agrin (Hohenester & Yurchenko 2013).
Reaction: Laminins with gamma-1, gamma-3:Nidogens 1,2 + Collagen IV -> Laminins with gamma-1, gamma-3:Nidogens:Collagen type IV network
Location: extracellular region
Where:
  Collagen IV = any of Collagen type IV alpha1.alpha1.alpha2 network, Collagen type IV alpha1.alpha2.alpha5.alpha6 network, Collagen type IV alpha3.alpha4.alpha5 network
  Laminins with gamma-1, gamma-3:Nidogens:Collagen type IV network = complex of Laminins with gamma-1, gamma-3:Nidogens 1,2, Collagen IV
PMID: 8496153, 11589703, 2180767, 10633077, 3997977, 9758133, 8851045, 2506015, 8433572, 23076216, 1717261

(4) Integrins alpha3beta1, alpha6beta4 bind laminin-332, 511, 521, (211, 221)
The initial process of laminin (LM) deposition onto the cell surface depends upon interactions with the LG domain located at the alpha chain C-terminus. This domain contains binding sites for alpha-dystroglycan, sulfated glycolipids, heparan sulfate chains and integrins. The LM binding site for the major LM-binding integrins alpha6beta1, alpha6beta4, alpha3beta1 and alpha7beta1 (Belkin & Stepp 2000) is located in LG motifs 1-3 of LM alpha (LMA) chains (Hirosaki et al. 2000 - LMA3, unidentified integrin, Shang et al. 2001 - rat LMA3, human alpha3beta1, Smirnov et al. 2002 - LMA2 with mouse alpha6beta1, Talts et al. 2000 - mouse LMA4 with integrin alpha6beta1, Yu & Talts 2003 - mouse LMA5 with integrin alpha3beta1, Nishiuchi et al. 2006 - LMA1and LMA2 with alpha7beta1).
Recombinant integrins vary in their laminin specificities: integrins alpha3beta1 and alpha6beta4 have a clear specificity for LM-332 and -511/512, integrin alpha6beta1 has a broad specificity, binding all LM isoforms with a preference for LM-111, -332 and -511/521. Alpha7beta1 splice variants do not bind LM-332. Alpha7 isoform X1beta1 binds all LM except LM-332, with a preference for LM-211/221 and LM-511/521, while alpha7X2beta1 variant binds preferentially to LM-111 and LM-211/221. LM-511/521 has the highest affinity ligand for all LM-binding integrins except ofr alpha7 isoform X2beta1, while LM-411 has modest affinities for alpha6beta1 and alpha7 isoform X1beta1 (Nishiuchi et al. 2006 - all human reagents except mouse LM-111).
The N-terminal globular domains of LMA1 (Colognato-Pyke et al. 1995 - mouse LM, rat alpha1 and beta1 integrins) and alpha-2 chains (Colognato et al. 1997 - mouse LMA1, human LMA2, human integrins) can bind integrins alpha1beta1 and alpha2beta1. The N-terminal globular VI domains of LMA5 and LMA1 can bind integrin subunits alpha3, alpha2, alpha4, alpha6 (not LMA1) and beta1 (Nielsen & Yamada 2001 - using mouse LMA1 and LMA5 against human integrins). The IVa domain (L4a) domain of the LMA5 chain can bind integrin alphaVbeta3 (mouse LMA5, human integrin, Sasaki & Timpl 2001). The short arm of the LM gamma-2 chain has been reported to bind alpha2beta1 integrin (Decline & Rousselle 2001). The N-terminal globular domains of some alpha chains can also bind sulfatides, which may also link the LM molecules to the cell surface.
The relative importance of these interactions is unclear (Yurchenko & Patton 2009).
Integrins and dystroglycan indirectly connect the LM network to the actin cytoskeleton.
Reaction: Laminins-332, 511, 521, (211, 221) [extracellular region] + Integrin alpha3beta1, alpha6beta4 [plasma membrane] -> Integrin alpha3beta1, alpha6beta4:Laminins-332, 511, 521, (211, 221) [plasma membrane]
Where:
  Laminins-332, 511, 521, (211, 221) = any of Laminin-332, Laminin-511, Laminin-11, Merosin, Laminin-4
  Laminin-332 = complex of LAMC2, LAMB3, LAMA3
  Integrin alpha3beta1, alpha6beta4 = any of Integrin alpha3beta1, Integrin alpha6beta4
  Integrin alpha3beta1 = complex of ITGB1, ITGA3(33-1051)
  Integrin alpha6beta4 = complex of ITGA6(24-1130), ITGB4
  Integrin alpha3beta1, alpha6beta4:Laminins-332, 511, 521, (211, 221) = complex of Laminins-332, 511, 521, (211, 221), Integrin alpha3beta1, alpha6beta4
PMID: 11054877, 12519075, 11395486, 16413178, 10801807, 9361014, 10934193, 11098055, 7721864, 11964076, 11886875, 19355968, 11741585, 11171386, 16581764

(5) Integrin alpha6beta1 binds laminin-322, 512, 521, 211, 221, 411
The initial process of laminin (LM) deposition onto the cell surface depends upon interactions with the LG domain located at the alpha chain C-terminus. This domain contains binding sites for alpha-dystroglycan, sulfated glycolipids, heparan sulfate chains and integrins. The LM binding site for the major LM-binding integrins alpha6beta1, alpha6beta4, alpha3beta1 and alpha7beta1 (Belkin & Stepp 2000) is located in LG motifs 1-3 of LM alpha (LMA) chains (Hirosaki et al. 2000 - LMA3, unidentified integrin, Shang et al. 2001 - rat LMA3, human alpha3beta1, Smirnov et al. 2002 - LMA2 with mouse alpha6beta1, Talts et al. 2000 - mouse LMA4 with integrin alpha6beta1, Yu & Talts 2003 - mouse LMA5 with integrin alpha3beta1, Nishiuchi et al. 2006 - LMA1and LMA2 with alpha7beta1).
Recombinant integrins vary in their laminin specificities: alpha3beta1 and alpha6beta4 have a clear specificity for LM-332 and -511/512, integrin alpha6beta1 has a broad specificity, binding all LM isoforms with a preference for LM-111, -332 and -511/521. Alpha7beta1 variants do not bind LM-332. Alpha7 isoform X1beta1 binds all LM except LM-332, with a preference for LM-211/221 and LM-511/521, while alpha7 isoform X2beta1 binds preferentially to LM-111 and LM-211/221. LM-511/521 has the highest affinity for all LM-binding integrins except alpha7 isoform X2beta1, while LM-411 has low affinity only for alpha6beta1 and alpha7 isoform X1beta1 (Nishiuchi et al. 2006 - all human reagents except mouse LM-111).
The N-terminal globular domains of LMA1 (Colognato-Pyke et al. 1995 - mouse LM, rat alpha1 and beta1 integrins) and alpha-2 chains (Colognato et al. 1997 - mouse LMA1, human LMA2, human integrins) can bind integrins alpha1beta1 and alpha2beta1. The N-terminal globular VI domains of LMA5 and LMA1 can bind integrin subunits alpha3, alpha2, alpha4, alpha6 (not LMA1) and beta1 (Nielsen & Yamada 2001 - using mouse LMA1 and LMA5 against Cercopithecus aethiops integrins). The IVa domain (L4a) domain of the LMA5 chain can bind integrin alphaVbeta3 (mouse LMA5, human integrin, Sasaki & Timpl 2001). The LM gamma-2 chain has been reported to bind alpha2beta1 integrin (Decline & Rousselle 2001). The N-terminal globular domains of some alpha chains can also bind sulfatides, which may also link the LM molecules to the cell surface.
The relative importance of these interactions is unclear (Yurchenko & Patton 2009).
Integrins and dystroglycan indirectly connect the LM network to the actin cytoskeleton.
Reaction: Integrin alpha6beta1 [plasma membrane] + Laminin-211, 221, 332, 411, 512, 521 [extracellular region] -> Integrin alpha6beta1:Laminin-211, 221, 332, 411, 512, 521 [plasma membrane]
Where:
  Integrin alpha6beta1 = complex of ITGA6(24-1130), ITGB1
  Laminin-211, 221, 332, 411, 512, 521 = any of Merosin, Laminin-4, Laminin-332, Laminin-8, Laminin-511, Laminin-11
  Integrin alpha6beta1:Laminin-211, 221, 332, 411, 512, 521 = complex of Integrin alpha6beta1, Laminin-211, 221, 332, 411, 512, 521
PMID: 11054877, 12519075, 11395486, 16413178, 10801807, 9361014, 10934193, 11098055, 7721864, 11886875, 19355968, 11741585, 11171386

(6) Laminin-111 binds endostatin dimer
Endostatin is an anti-angiogenic and motility-inducing factor produced by proteolytic cleavage within the NC1 domain of collagen type XVIII. It is bound by all three short arms of laminin-111 (Javaherian et al. 2002). Laminin-111 complexes strongly with the NC1 trimeric domain or endostatin dimer, but only weakly with endostatin monomer.
Reaction: Endostatin dimer + Laminin-1 -> Laminin-111:Endostatin dimer
Location: extracellular region
Where:
  Endostatin dimer = complex of 2 COL18A1(1572-11754)
  Laminin-111:Endostatin dimer = complex of Endostatin dimer, Laminin-1
PMID: 12237301, 9687493

(7) Formation of laminin networks
The principal structural elements of basement membrane are laminin (LM) and collagen IV. These form distinct networks that become noncovalently interconnected by nidogen and perlecan, both of which are able to form irregular polymers (Breitkreutz et al. 2013).
LM polymeric networks can self-assemble even in the absence of other basement membrane components (Yurchenco et al. 1992) suggesting a key developmental role. Polymerization in vivo occurs at the cell surface, to which LMs are anchored through direct or indirect interactions with cellular receptors, dystroglycan or integrins, and possibly other receptors (Hohenester & Yurchenco 2013).
Receptor-engaged LM exceeds the critical concentration for self-assembly (Colognato & Yurchenco 2000).
The three short arms of the cross-shaped LM molecule form the nodes in the polymeric network, with a strict requirement for one each of alpha, beta and gamma arms (Hohenester & Yurchenco 2013). A surface loop, strictly conserved in the LN domains of all alpha chains, is required for stable ternary association with the beta and gamma short arms (Hussain et al. 2011).
Reaction: Laminins -> Laminin network
Location: extracellular region
Where:
  Laminins = any of Laminin-1, Laminin-3, Merosin, Laminin-12, Laminin-4, Laminin-6, Laminin-7, Laminin-332, Laminin-8, Laminin-9, Laminin-14, Laminin-511, Laminin-11, Laminin-522
  Laminin-522 = complex of LAMC2, LAMA5, LAMB2
PMID: 21311558, 23166322, 1577869, 10842354, 23076216

(8) Integrin alpha7beta1 binds Laminin-211, 221, 411, 512, 521
The initial process of laminin (LM) deposition onto the cell surface depends upon interactions with the LG domain located at the alpha chain C-terminus. This domain contains binding sites for alpha-dystroglycan, sulfated glycolipids, heparan sulfate chains and integrins. The LM binding site for the major LM-binding integrins alpha6beta1, alpha6beta4, alpha3beta1 and alpha7beta1 (Belkin & Stepp 2000) is located in LG motifs 1-3 of LM alpha (LMA) chains (Hirosaki et al. 2000 - LMA3, unidentified integrin, Shang et al. 2001 - rat LMA3, human alpha3beta1, Smirnov et al. 2002 - LMA2 with mouse alpha6beta1, Talts et al. 2000 - mouse LMA4 with integrin alpha6beta1, Yu & Talts 2003 - mouse LMA5 with integrin alpha3beta1, Nishiuchi et al. 2006 - LMA1and LMA2 with alpha7beta1).
Recombinant integrins vary in their laminin specificites: alpha3beta1 and alpha6beta4 have a clear specificity for LM-332 and -511/512, integrin alpha6beta1 has a broad specificity, binding all LM isoforms with a preference for LM-111, -332 and -511/521. Alpha7beta1 variants do not bind LM-332. Alpha7 isoform X1beta1 binds all LM except LM-332, with a preference for LM-211/221 and LM-511/521, while alpha7 isoform X2beta1 binds preferentially to LM-111 and LM-211/221. LM-511/521 has the highest affinity for all LM-binding integrins except alpha7 isoform X2beta1, while LM-411 has low affinity only for alpha6beta1 and alpha7 isoform X1beta1 (Nishiuchi et al. 2006 - all human reagents except mouse LM-111).
The N-terminal globular domains of LMA1 (Colognato-Pyke et al. 1995 - mouse LM, rat alpha1 and beta1 integrins) and alpha-2 chains (Colognato et al. 1997 - mouse LMA1, human LMA2, human integrins) can bind integrins alpha1beta1 and alpha2beta1. The N-terminal globular VI domains of LMA5 and LMA1 can bind integrin subunits alpha3, alpha2, alpha4, alpha6 (not LMA1) and beta1 (Nielsen & Yamada 2001 - using mouse LMA1 and LMA5 against Cercopithecus aethiops integrins). The IVa domain (L4a) domain of the LMA5 chain can bind integrin alphaVbeta3 (mouse LMA5, human integrin, Sasaki & Timpl 2001). The LM gamma-2 chain has been reported to bind alpha2beta1 integrin (Decline & Rousselle 2001). The N-terminal globular domains of some alpha chains can also bind sulfatides, which may also link the LM molecules to the cell surface.
The relative importance of these interactions is unclear (Yurchenko & Patton 2009).
Integrins and dystroglycan indirectly connect the LM network to the actin cytoskeleton.
Reaction: Laminin-211, 221, 411, 512, 521 [extracellular region] + Integrin alpha7beta1 [plasma membrane] -> Integrin alpha7beta1:Laminin-211, 221, 411, 512, 521 [plasma membrane]
Where:
  Laminin-211, 221, 411, 512, 521 = any of Merosin, Laminin-4, Laminin-8, Laminin-511, Laminin-11
  Integrin alpha7beta1 = complex of ITGB1, ITGA7(34-1181)
  Integrin alpha7beta1:Laminin-211, 221, 411, 512, 521 = complex of Laminin-211, 221, 411, 512, 521, Integrin alpha7beta1
PMID: 11054877, 12519075, 11395486, 16413178, 10801807, 9361014, 10934193, 11098055, 7721864, 11886875, 19355968, 11741585, 11171386

(9) Laminin-111 binds collagen type IV
Type IV collagen (Yurchenco & Furthmayr 1984) and laminin (Yurchenco et al. 1985,1992, Cheng et al. 1997) can self-assemble in vitro, forming lattice-like polymeric networks which resemble laminin-collagen matrices observed in vivo (Timpl & Brown 1996). Purified laminins are the only basement membrane component able to assemble on cell surfaces in the absence of other components (McKee et al. 2007). Laminin knockouts prevent basement membrane assembly, arresting development at a much earlier stage than knockouts of other ECM components such as collagen IV, nidogens (entactin), perlecan or agrin (Yurchenko et al. 2004). This suggests a regulatory function for the laminin network. Laminin molecules bind to each other in a three-way interaction involving the LN domains located at the end of the three short arms. Each interaction involves one each of alpha, beta and gamma laminin subunits (Yurchenko & Cheng 1993, McKee et al. 2007) forming a polygonal structure (Yurchenko et al. 1992).
In the basement membrane collagen type IV and laminin are found in an approximately 1:1 molar ratio (Kleinman et al. 1986). Binding between laminin and collagen type IV is primarily facilitated by nidogen (Aumailley et al. 1989, Fox et al. 1991), but direct binding has been observed (Charonis et al. 1985, Rao et al. 1985). Laminin-111 (laminin-1) binds to type IV collagen through its short arms (Laurie et al. 1986).
Reaction: Collagen IV + Laminin-1 -> Collagen type IV network:Laminin-1
Location: extracellular region
Where:
  Collagen type IV network:Laminin-1 = complex of Collagen IV, Laminin-1
PMID: 8349613, 9989793, 2937447, 3997977, 14996432, 9245798, 2506015, 3921025, 6722126, 1717261, 3997891, 17517882, 9395489, 2946868, 1577869, 8851045

(10) Laminin-332 binds collagen type VII
Laminin-332 (laminin-5) consists of laminin alpha-3, beta-3 and gamma-2 chains. It is epithelial-basement membrane specific. It directly interacts with the NC1 domain of Collagen type VII through the N-terminus of the beta-3 laminin subunit and, to a lesser extent, the gamma-2 laminin subunit (Rousselle et al. 1997, Chen et al. 1999, Brittingham et al. 2006).
Reaction: Laminin-332 + Collagen type VII fibril -> Collagen type VII fibril:Laminin-332
Location: extracellular region
Where:
  Collagen type VII fibril:Laminin-332 = complex of Laminin-332, Collagen type VII fibril
PMID: 9989793, 9245798, 16563355

(11) Laminins bind galactosyl sulfatide and related sulfated glycolipids
Sulfated glycolipids (SGs) such as the sulfatides bind strongly to the LG domains of laminin (Roberts et al. 1985, 1986, Ishizuka 1997). The most common SG, HSO3-3galactosylBeta-1ceramide (galactosyl-3-sulfate ceramide or sulfatide) is highly expressed in developing and adult peripheral nerves (Mirsky et al. 1990), Schwann cells, kidney and other tissues. SGs are thought to mediate or enhance the cell surface anchorage of laminins, possibly by allowing the short arms to bind the cell surface in addition to the LG domains (Li et al. 2005, Yurchenko & Patton 2009).
Reaction: Laminins [extracellular region] + Sulfatide [plasma membrane] -> Laminins:Sulfatide [plasma membrane]
Where:
  Sulfatide = 1-(3-O-sulfonato-beta-D-galactosyl)ceramide(1-)
  Laminins:Sulfatide = complex of Laminins, Sulfatide
PMID: 19355968, 3856264, 2170096, 15824137, 3486185, 9640458

(12) Laminins bind HSPG2
Laminins bind to HSPG2 (perlecan) through interactions with its heparan sulfate sidechains (Battaglia et al. 1992, Behrens et al. 2012). The E3 fragment of laminin (containing the C-terminal LG4-LG5 domain pair) harbours binding sites for heparin, sulfatides and the cell surface receptor dystroglycan (Andac et al. 1999, Tisi et al. 2000) This interaction, rather than nidogen-mediated association, has been proposed to be the structural basis for association of the laminin and collagen type IV networks in basement membrane (Behrens et al. 2012). Alternatively the heparan sulfate chains of both perlecan and agrin might extend from a nidogen-containing laminin network to bind type IV collagen (Hohenester & Yurchenko 2013).
Reaction: HSPG2(22-4391) + Laminins with alpha-1, -2 or -5 -> Laminins with alpha-1, -2 or -5:HSPG2(22-4391)
Location: extracellular region
Where:
  Laminins with alpha-1, -2 or -5 = any of Laminin-1, Laminin-3, Merosin, Laminin-12, Laminin-4, Laminin-511, Laminin-11, Laminin-522
  Laminins with alpha-1, -2 or -5:HSPG2(22-4391) = complex of HSPG2(22-4391), Laminins with alpha-1, -2 or -5
PMID: 10080889, 22493504, 1521532, 23076216, 10747011

(13) Integrin alpha2beta1 binds laminin-332
Colonic epithelial cells use integrin alpha2beta1 to adhere to Laminin-5.
Reaction: ITGA2:ITGB1 [plasma membrane] + Laminin-332 [extracellular region] -> Integrin alpha2beta1:Laminin-332 [plasma membrane]
Where:
  ITGA2:ITGB1 = complex of ITGB1, ITGA2
  Integrin alpha2beta1:Laminin-332 = complex of ITGA2:ITGB1, Laminin-332
PMID: 9645947

(14) Integrin alpha6beta1, alpha7beta1, alpha1beta1, alpha2beta1 bind laminin-111
The initial process of laminin (LM) deposition onto the cell surface depends upon interactions with the LG domain located at the alpha chain C-terminus. This domain contains binding sites for alpha-dystroglycan, sulfated glycolipids, heparan sulfate chains and integrins. The LM binding site for the major LM-binding integrins alpha6beta1, alpha6beta4, alpha3beta1 and alpha7beta1 (Belkin & Stepp 2000) is located in LG motifs 1–3 of LM alpha (LMA) chains (Hirosaki et al. 2000 - LMA3, unidentified integrin, Shang et al. 2001 - rat LMA3, human alpha3beta1, Smirnov et al. 2002 - LMA2 with mouse alpha6beta1, Talts et al. 2000 - mouse LMA4 with integrin alpha6beta1, Yu & Talts 2003 - mouse LMA5 with integrin alpha3beta1, Nishiuchi et al. 2006 - LMA1and LMA2 with alpha7beta1).
Recombinant integrins vary in their laminin specificities: alpha3beta1 and alpha6beta4 have a clear specificity for LM-332 and -511/512, integrin alpha6beta1 has a broad specificity, binding all LM isoforms with a preference for LM-111, -332 and -511/521. Alpha7beta1 variants do not bind LM-332. Alpha7 isoform X1beta1 binds all LM except LM-332, with a preference for LM-211/221 and LM-511/521, while alpha7 isoform X2beta1 binds preferentially to LM-111 and LM-211/221. LM-511/521 has the highest affinity for all LM-binding integrins except alpha7 isoform X2beta1, while LM-411 has low affinity only for alpha6beta1 and alpha7 isoform X1beta1 (Nishiuchi et al. 2006 - all human reagents except mouse LM-111).
The N-terminal globular domains of LMA1 (Colognato-Pyke et al. 1995 - mouse LM, rat alpha1 and beta1 integrins) and alpha-2 chains (Colognato et al. 1997 - mouse LMA1, human LMA2, human integrins) can bind integrins alpha1beta1 and alpha2beta1. The N-terminal globular VI domains of LMA5 and LMA1 can bind integrin subunits alpha3, alpha2, alpha4, alpha6 (not LMA1) and beta1 (Nielsen & Yamada 2001 - using mouse LMA1 and LMA5 against Cercopithecus aethiops integrins). The IVa domain (L4a) domain of the LMA5 chain can bind integrin alphaVbeta3 (mouse LMA5, human integrin, Sasaki & Timpl 2001). The LM gamma-2 chain has been reported to bind alpha2beta1 integrin (Decline & Rousselle 2001). The N-terminal globular domains of some alpha chains can also bind sulfatides, which may also link the LM molecules to the cell surface. The relative importance of these interactions is unclear (Yurchenko & Patton 2009). Integrins and dystroglycan indirectly connect the LM network to the actin cytoskeleton.
The alpha6beta1 integrin is one of the major platelet receptors for laminin-1 and plays an important role in supporting platelet adhesion under arterial rates of flow (Inoue et al. 2006).
Reaction: Integrin alpha6beta1, alpha7beta1, alpha1beta1, alpha2beta1, alphaVbeta1 [plasma membrane] + Laminin-1 [extracellular region] -> Integrin alpha6beta1, alpha7beta1, alpha1beta1, alpha2beta1, alphaVbeta1:Laminin-111 [plasma membrane]
Where:
  Integrin alpha6beta1, alpha7beta1, alpha1beta1, alpha2beta1, alphaVbeta1 = any of Integrin alpha6beta1, Integrin alpha7beta1, ITGA1:ITGB1, ITGA2:ITGB1, Integrin alphaVbeta1
  ITGA1:ITGB1 = complex of ITGA1, ITGB1
  Integrin alphaVbeta1 = complex of ITGB1, ITGAV(31-1048)
  Integrin alpha6beta1, alpha7beta1, alpha1beta1, alpha2beta1, alphaVbeta1:Laminin-111 = complex of Integrin alpha6beta1, alpha7beta1, alpha1beta1, alpha2beta1, alphaVbeta1, Laminin-1
PMID: 11054877, 12519075, 11395486, 16413178, 10801807, 9361014, 10934193, 11098055, 16219796, 7721864, 11886875, 19355968, 11741585, 11171386

(15) Collagen type VII binds collagen type IV
The NC1 domain of collagen VII is able to bind collagen type IV and laminin-322 (laminin-5) (Brittingham et al. 2006). This facilitates stabilization of the basement membrane structure.
Reaction: Collagen IV + Collagen type VII fibril -> Collagen type IV networks:Collagen type VII fibril
Location: extracellular region
Where:
  Collagen type IV networks:Collagen type VII fibril = complex of Collagen IV, Collagen type VII fibril
PMID: 16563355

Members (23): COL18A1, HSPG2, ITGA1, ITGA2, ITGA3, ITGA6, ITGA7, ITGAV, ITGB1, ITGB4, LAMA1, LAMA2, LAMA3, LAMA4, LAMA5, LAMB1, LAMB2, LAMB3, LAMC1, LAMC2, LAMC3, NID1, NID2